Metoprolol
Xenopus laevis, Comparative Toxicogenomics Database, MeSH D008790

Metoprolol results in increased activity of protein:
- THRB (PMID 28728110)
